Curated chemical-gene interactions, Comparative Toxicogenomics Database (part 1 of 2)
Organism: Mus musculus

The compound results in increased expression of mRNA:
- Asb11, C1qb, Ccdc141, Ccdc83, Ccng2, Cd28, Celsr3, Ckap5, Cryab, Csf2rb, Cyp7a1, Dgka, Eif2s3y, Eml6, Eno3, Gapdh, Glrx, H2bc21, Hprt1, Itpkc, Lypla1, Morc1, Nck1, Net1, Nkx2-1, Pfkp, Psg23, Rsrp1, Selenot, Slc25a11, Slc26a1, Slc29a1, Srpk1, Tbr1, Tmem98, Trp53rkb, Tufm, Vwa5b2, Zc3h10, Zfp217 (PMID 25270620)
- Cebpb, Pparg (PMID 29410257)
- Rpl38-ps2, Zgpat (PMID 37810885)

The compound results in decreased expression of mRNA:
- Bach2, Cenpv, Chia1, Elk4, Epb41, Fam53a, Ifitm10, Ints6, Lrp8, Mcph1, Ms4a7, Numb, Omd, Osbpl3, Ppp1r10, Rapgef6, Rian, Sipa1l1, Slc12a9, Trim27, Zfp316, Zfp961 (PMID 25270620)
- Cxcl14, Plekha3 (PMID 37810885)

The compound affects the activity of protein:
- Ahr (PMID 18294747)

The compound results in increased activity of protein:
- Ppara (PMID 30203046)

Interactions in context:
- [bisphenol A co-treated with Diethylhexyl Phthalate co-treated with Dibutyl Phthalate co-treated with butylbenzyl phthalate co-treated with diethyl phthalate co-treated with di-n-octyl phthalate co-treated with the compound co-treated with diisononyl phthalate] results in increased expression of ABCG5 mRNA (PMID 35739755)
- [bisphenol A co-treated with Diethylhexyl Phthalate co-treated with Dibutyl Phthalate co-treated with butylbenzyl phthalate co-treated with diethyl phthalate co-treated with di-n-octyl phthalate co-treated with the compound co-treated with diisononyl phthalate] results in increased expression of ACACA mRNA (PMID 35739755)
- [bisphenol A co-treated with Diethylhexyl Phthalate co-treated with Dibutyl Phthalate co-treated with butylbenzyl phthalate co-treated with diethyl phthalate co-treated with di-n-octyl phthalate co-treated with the compound co-treated with diisononyl phthalate] results in increased expression of ACLY mRNA (PMID 35739755)
- [bisphenol A co-treated with Diethylhexyl Phthalate co-treated with Dibutyl Phthalate co-treated with butylbenzyl phthalate co-treated with diethyl phthalate co-treated with di-n-octyl phthalate co-treated with the compound co-treated with diisononyl phthalate] results in decreased expression of ACOX1 mRNA (PMID 35739755)
- [bisphenol A co-treated with Diethylhexyl Phthalate co-treated with Dibutyl Phthalate co-treated with butylbenzyl phthalate co-treated with diethyl phthalate co-treated with di-n-octyl phthalate co-treated with the compound co-treated with diisononyl phthalate] results in increased expression of ACTA2 mRNA (PMID 35739755)
- [bisphenol A co-treated with Diethylhexyl Phthalate co-treated with Dibutyl Phthalate co-treated with butylbenzyl phthalate co-treated with diethyl phthalate co-treated with di-n-octyl phthalate co-treated with the compound co-treated with diisononyl phthalate] results in increased expression of ACTA2 protein (PMID 35739755)
- [bisphenol A co-treated with Diethylhexyl Phthalate co-treated with Dibutyl Phthalate co-treated with butylbenzyl phthalate co-treated with diethyl phthalate co-treated with di-n-octyl phthalate co-treated with the compound co-treated with diisononyl phthalate] results in increased phosphorylation of AKT1 protein (PMID 35739755)
- [bisphenol A co-treated with Diethylhexyl Phthalate co-treated with Dibutyl Phthalate co-treated with butylbenzyl phthalate co-treated with diethyl phthalate co-treated with di-n-octyl phthalate co-treated with the compound co-treated with diisononyl phthalate] results in increased phosphorylation of AKT2 protein (PMID 35739755)
- [bisphenol A co-treated with Diethylhexyl Phthalate co-treated with Dibutyl Phthalate co-treated with butylbenzyl phthalate co-treated with diethyl phthalate co-treated with di-n-octyl phthalate co-treated with the compound co-treated with diisononyl phthalate] results in increased phosphorylation of AKT3 protein (PMID 35739755)
- [bisphenol A co-treated with Diethylhexyl Phthalate co-treated with Dibutyl Phthalate co-treated with butylbenzyl phthalate co-treated with diethyl phthalate co-treated with di-n-octyl phthalate co-treated with the compound co-treated with diisononyl phthalate] results in increased expression of ALPL protein (PMID 35739755)
- [bisphenol A co-treated with Diethylhexyl Phthalate co-treated with diethyl phthalate co-treated with diisononyl phthalate co-treated with di-n-octyl phthalate co-treated with Dibutyl Phthalate co-treated with butylbenzyl phthalate co-treated with the compound] results in increased expression of APAF1 mRNA (PMID 37364641)
- [bisphenol A co-treated with Diethylhexyl Phthalate co-treated with diethyl phthalate co-treated with diisononyl phthalate co-treated with di-n-octyl phthalate co-treated with Dibutyl Phthalate co-treated with butylbenzyl phthalate co-treated with the compound] results in increased expression of ATF4 mRNA (PMID 37364641)
- [bisphenol A co-treated with Diethylhexyl Phthalate co-treated with diethyl phthalate co-treated with diisononyl phthalate co-treated with di-n-octyl phthalate co-treated with Dibutyl Phthalate co-treated with butylbenzyl phthalate co-treated with the compound] results in increased expression of BAK1 mRNA (PMID 37364641)
- [bisphenol A co-treated with Diethylhexyl Phthalate co-treated with Dibutyl Phthalate co-treated with butylbenzyl phthalate co-treated with diethyl phthalate co-treated with di-n-octyl phthalate co-treated with the compound co-treated with diisononyl phthalate] results in increased expression of BAX protein (PMID 35739755)
- [bisphenol A co-treated with Diethylhexyl Phthalate co-treated with diethyl phthalate co-treated with diisononyl phthalate co-treated with di-n-octyl phthalate co-treated with Dibutyl Phthalate co-treated with butylbenzyl phthalate co-treated with the compound] results in increased expression of BAX protein (PMID 37364641)
- [bisphenol A co-treated with Diethylhexyl Phthalate co-treated with Dibutyl Phthalate co-treated with butylbenzyl phthalate co-treated with diethyl phthalate co-treated with di-n-octyl phthalate co-treated with the compound co-treated with diisononyl phthalate] results in decreased expression of BCL2 protein (PMID 35739755)
- [bisphenol A co-treated with Diethylhexyl Phthalate co-treated with diethyl phthalate co-treated with diisononyl phthalate co-treated with di-n-octyl phthalate co-treated with Dibutyl Phthalate co-treated with butylbenzyl phthalate co-treated with the compound] results in decreased expression of BCL2 protein (PMID 37364641)
- [bisphenol A co-treated with Diethylhexyl Phthalate co-treated with Dibutyl Phthalate co-treated with butylbenzyl phthalate co-treated with diethyl phthalate co-treated with di-n-octyl phthalate co-treated with the compound co-treated with diisononyl phthalate] results in increased expression of CASP3 protein (PMID 35739755)
- [bisphenol A co-treated with Diethylhexyl Phthalate co-treated with Dibutyl Phthalate co-treated with butylbenzyl phthalate co-treated with diethyl phthalate co-treated with di-n-octyl phthalate co-treated with the compound co-treated with diisononyl phthalate] results in increased expression of CASP8 protein (PMID 35739755)
- [bisphenol A co-treated with Diethylhexyl Phthalate co-treated with diethyl phthalate co-treated with diisononyl phthalate co-treated with di-n-octyl phthalate co-treated with Dibutyl Phthalate co-treated with butylbenzyl phthalate co-treated with the compound] results in increased expression of CASP8 protein (PMID 37364641)
- [bisphenol A co-treated with Diethylhexyl Phthalate co-treated with Dibutyl Phthalate co-treated with butylbenzyl phthalate co-treated with diethyl phthalate co-treated with di-n-octyl phthalate co-treated with the compound co-treated with diisononyl phthalate] results in increased expression of CASP9 protein (PMID 35739755)
- [bisphenol A co-treated with Diethylhexyl Phthalate co-treated with diethyl phthalate co-treated with diisononyl phthalate co-treated with di-n-octyl phthalate co-treated with Dibutyl Phthalate co-treated with butylbenzyl phthalate co-treated with the compound] results in decreased expression of CAT mRNA (PMID 37364641)
- [bisphenol A co-treated with Diethylhexyl Phthalate co-treated with diethyl phthalate co-treated with diisononyl phthalate co-treated with di-n-octyl phthalate co-treated with Dibutyl Phthalate co-treated with butylbenzyl phthalate co-treated with the compound] results in decreased expression of CDH1 protein (PMID 37364641)
- [bisphenol A co-treated with Diethylhexyl Phthalate co-treated with Dibutyl Phthalate co-treated with butylbenzyl phthalate co-treated with diethyl phthalate co-treated with di-n-octyl phthalate co-treated with the compound co-treated with diisononyl phthalate] results in decreased expression of CPT1A mRNA (PMID 35739755)
- [bisphenol A co-treated with Diethylhexyl Phthalate co-treated with Dibutyl Phthalate co-treated with butylbenzyl phthalate co-treated with diethyl phthalate co-treated with di-n-octyl phthalate co-treated with the compound co-treated with diisononyl phthalate] results in decreased expression of CPT1B mRNA (PMID 35739755)
- [bisphenol A co-treated with Diethylhexyl Phthalate co-treated with Dibutyl Phthalate co-treated with butylbenzyl phthalate co-treated with diethyl phthalate co-treated with di-n-octyl phthalate co-treated with the compound co-treated with diisononyl phthalate] results in decreased expression of CPT2 mRNA (PMID 35739755)
- [diethyl phthalate co-treated with Dibutyl Phthalate co-treated with butylbenzyl phthalate co-treated with the compound co-treated with bis(2-propylheptyl)phthalate co-treated with bisphenol A co-treated with 3,5,6-trichloro-2-pyridinol co-treated with 3-phenoxybenzoic acid co-treated with Dichlorodiphenyl Dichloroethylene] results in increased expression of CRH mRNA (PMID 32518293)
- [diethyl phthalate co-treated with Dibutyl Phthalate co-treated with butylbenzyl phthalate co-treated with the compound co-treated with bis(2-propylheptyl)phthalate co-treated with bisphenol A co-treated with 3,5,6-trichloro-2-pyridinol co-treated with 3-phenoxybenzoic acid co-treated with Dichlorodiphenyl Dichloroethylene] results in decreased expression of CRHR1 mRNA (PMID 32518293)
- [bisphenol A co-treated with Diethylhexyl Phthalate co-treated with Dibutyl Phthalate co-treated with butylbenzyl phthalate co-treated with diethyl phthalate co-treated with di-n-octyl phthalate co-treated with the compound co-treated with diisononyl phthalate] results in increased expression of CXCL1 mRNA (PMID 35739755)
- [bisphenol A co-treated with Diethylhexyl Phthalate co-treated with Dibutyl Phthalate co-treated with butylbenzyl phthalate co-treated with diethyl phthalate co-treated with di-n-octyl phthalate co-treated with the compound co-treated with diisononyl phthalate] results in increased expression of CYBA mRNA (PMID 35739755)
- [bisphenol A co-treated with Diethylhexyl Phthalate co-treated with Dibutyl Phthalate co-treated with butylbenzyl phthalate co-treated with diethyl phthalate co-treated with di-n-octyl phthalate co-treated with the compound co-treated with diisononyl phthalate] results in increased expression of CYBB mRNA (PMID 35739755)
- [bisphenol A co-treated with Diethylhexyl Phthalate co-treated with Dibutyl Phthalate co-treated with butylbenzyl phthalate co-treated with diethyl phthalate co-treated with di-n-octyl phthalate co-treated with the compound co-treated with diisononyl phthalate] results in increased expression of CYCS protein (PMID 35739755)
- [diethyl phthalate co-treated with Dibutyl Phthalate co-treated with butylbenzyl phthalate co-treated with the compound co-treated with bis(2-propylheptyl)phthalate co-treated with bisphenol A co-treated with 3,5,6-trichloro-2-pyridinol co-treated with 3-phenoxybenzoic acid co-treated with Dichlorodiphenyl Dichloroethylene] results in decreased expression of CYP11A1 mRNA (PMID 32518293)
- [diethyl phthalate co-treated with Dibutyl Phthalate co-treated with butylbenzyl phthalate co-treated with the compound co-treated with bis(2-propylheptyl)phthalate co-treated with bisphenol A co-treated with 3,5,6-trichloro-2-pyridinol co-treated with 3-phenoxybenzoic acid co-treated with Dichlorodiphenyl Dichloroethylene] results in decreased expression of CYP11B1 mRNA (PMID 32518293)
- [bisphenol A co-treated with Diethylhexyl Phthalate co-treated with diethyl phthalate co-treated with diisononyl phthalate co-treated with di-n-octyl phthalate co-treated with Dibutyl Phthalate co-treated with butylbenzyl phthalate co-treated with the compound] results in increased expression of DDIT3 mRNA (PMID 37364641)
- [bisphenol A co-treated with Diethylhexyl Phthalate co-treated with diethyl phthalate co-treated with diisononyl phthalate co-treated with di-n-octyl phthalate co-treated with Dibutyl Phthalate co-treated with butylbenzyl phthalate co-treated with the compound] results in increased expression of ERN1 mRNA (PMID 37364641)
- [bisphenol A co-treated with Diethylhexyl Phthalate co-treated with diethyl phthalate co-treated with diisononyl phthalate co-treated with di-n-octyl phthalate co-treated with Dibutyl Phthalate co-treated with butylbenzyl phthalate co-treated with the compound] results in increased expression of ERN1 protein (PMID 37364641)
- [bisphenol A co-treated with Diethylhexyl Phthalate co-treated with Dibutyl Phthalate co-treated with butylbenzyl phthalate co-treated with diethyl phthalate co-treated with di-n-octyl phthalate co-treated with the compound co-treated with diisononyl phthalate] results in increased expression of ESR1 protein (PMID 35739755)
- [bisphenol A co-treated with Diethylhexyl Phthalate co-treated with diethyl phthalate co-treated with diisononyl phthalate co-treated with di-n-octyl phthalate co-treated with Dibutyl Phthalate co-treated with butylbenzyl phthalate co-treated with the compound] results in increased expression of ESR1 protein (PMID 37364641)
- [bisphenol A co-treated with Diethylhexyl Phthalate co-treated with Dibutyl Phthalate co-treated with butylbenzyl phthalate co-treated with diethyl phthalate co-treated with di-n-octyl phthalate co-treated with the compound co-treated with diisononyl phthalate] results in increased expression of ESR2 protein (PMID 35739755)
- [bisphenol A co-treated with Diethylhexyl Phthalate co-treated with diethyl phthalate co-treated with diisononyl phthalate co-treated with di-n-octyl phthalate co-treated with Dibutyl Phthalate co-treated with butylbenzyl phthalate co-treated with the compound] results in increased expression of ESR2 protein (PMID 37364641)
- [diethyl phthalate co-treated with Dibutyl Phthalate co-treated with butylbenzyl phthalate co-treated with the compound co-treated with bis(2-propylheptyl)phthalate co-treated with bisphenol A co-treated with 3,5,6-trichloro-2-pyridinol co-treated with 3-phenoxybenzoic acid co-treated with Dichlorodiphenyl Dichloroethylene] results in increased expression of ESR2 mRNA (PMID 32518293)
- [bisphenol A co-treated with Diethylhexyl Phthalate co-treated with Dibutyl Phthalate co-treated with butylbenzyl phthalate co-treated with diethyl phthalate co-treated with di-n-octyl phthalate co-treated with the compound co-treated with diisononyl phthalate] results in increased expression of FASN mRNA (PMID 35739755)
- [diethyl phthalate co-treated with Dibutyl Phthalate co-treated with butylbenzyl phthalate co-treated with the compound co-treated with bis(2-propylheptyl)phthalate co-treated with bisphenol A co-treated with 3,5,6-trichloro-2-pyridinol co-treated with 3-phenoxybenzoic acid co-treated with Dichlorodiphenyl Dichloroethylene] results in increased expression of FKBP5 mRNA (PMID 32518293)
- [bisphenol A co-treated with Diethylhexyl Phthalate co-treated with diethyl phthalate co-treated with diisononyl phthalate co-treated with di-n-octyl phthalate co-treated with Dibutyl Phthalate co-treated with butylbenzyl phthalate co-treated with the compound] results in decreased expression of GATA4 mRNA (PMID 37364641)
- [bisphenol A co-treated with Diethylhexyl Phthalate co-treated with diethyl phthalate co-treated with diisononyl phthalate co-treated with di-n-octyl phthalate co-treated with Dibutyl Phthalate co-treated with butylbenzyl phthalate co-treated with the compound] results in decreased expression of GCLC mRNA (PMID 37364641)
- [bisphenol A co-treated with Diethylhexyl Phthalate co-treated with Dibutyl Phthalate co-treated with butylbenzyl phthalate co-treated with diethyl phthalate co-treated with di-n-octyl phthalate co-treated with the compound co-treated with diisononyl phthalate] results in increased expression of GGT1 protein (PMID 35739755)
- [bisphenol A co-treated with Diethylhexyl Phthalate co-treated with Dibutyl Phthalate co-treated with butylbenzyl phthalate co-treated with diethyl phthalate co-treated with di-n-octyl phthalate co-treated with the compound co-treated with diisononyl phthalate] results in increased expression of GK mRNA (PMID 35739755)
- [bisphenol A co-treated with Diethylhexyl Phthalate co-treated with diethyl phthalate co-treated with diisononyl phthalate co-treated with di-n-octyl phthalate co-treated with Dibutyl Phthalate co-treated with butylbenzyl phthalate co-treated with the compound] results in decreased expression of GLS2 mRNA (PMID 37364641)
- [bisphenol A co-treated with Diethylhexyl Phthalate co-treated with Dibutyl Phthalate co-treated with butylbenzyl phthalate co-treated with diethyl phthalate co-treated with di-n-octyl phthalate co-treated with the compound co-treated with diisononyl phthalate] results in increased expression of GOT1 protein (PMID 35739755)
- [bisphenol A co-treated with Diethylhexyl Phthalate co-treated with Dibutyl Phthalate co-treated with butylbenzyl phthalate co-treated with diethyl phthalate co-treated with di-n-octyl phthalate co-treated with the compound co-treated with diisononyl phthalate] results in increased expression of GPER1 protein (PMID 35739755)
- [bisphenol A co-treated with Diethylhexyl Phthalate co-treated with diethyl phthalate co-treated with diisononyl phthalate co-treated with di-n-octyl phthalate co-treated with Dibutyl Phthalate co-treated with butylbenzyl phthalate co-treated with the compound] results in increased expression of GPER1 mRNA (PMID 37364641)
- [bisphenol A co-treated with Diethylhexyl Phthalate co-treated with diethyl phthalate co-treated with diisononyl phthalate co-treated with di-n-octyl phthalate co-treated with Dibutyl Phthalate co-treated with butylbenzyl phthalate co-treated with the compound] results in decreased expression of GPI1 mRNA (PMID 37364641)
- [bisphenol A co-treated with Diethylhexyl Phthalate co-treated with Dibutyl Phthalate co-treated with butylbenzyl phthalate co-treated with diethyl phthalate co-treated with di-n-octyl phthalate co-treated with the compound co-treated with diisononyl phthalate] results in increased expression of GPT protein (PMID 35739755)
- [diethyl phthalate co-treated with Dibutyl Phthalate co-treated with butylbenzyl phthalate co-treated with the compound co-treated with bis(2-propylheptyl)phthalate co-treated with bisphenol A co-treated with 3,5,6-trichloro-2-pyridinol co-treated with 3-phenoxybenzoic acid co-treated with Dichlorodiphenyl Dichloroethylene] results in decreased expression of GRIN2B mRNA (PMID 32518293)
- [bisphenol A co-treated with Diethylhexyl Phthalate co-treated with diethyl phthalate co-treated with diisononyl phthalate co-treated with di-n-octyl phthalate co-treated with Dibutyl Phthalate co-treated with butylbenzyl phthalate co-treated with the compound] results in decreased expression of HK1 mRNA (PMID 37364641)
- [bisphenol A co-treated with Diethylhexyl Phthalate co-treated with Dibutyl Phthalate co-treated with butylbenzyl phthalate co-treated with diethyl phthalate co-treated with di-n-octyl phthalate co-treated with the compound co-treated with diisononyl phthalate] results in increased expression of HMGCR mRNA (PMID 35739755)
- [bisphenol A co-treated with Diethylhexyl Phthalate co-treated with diethyl phthalate co-treated with diisononyl phthalate co-treated with di-n-octyl phthalate co-treated with Dibutyl Phthalate co-treated with butylbenzyl phthalate co-treated with the compound] results in decreased expression of HMOX1 mRNA (PMID 37364641)
- [Melatonin co-treated with the compound co-treated with Fluorescein-5-isothiocyanate] results in increased expression of HMOX1 protein (PMID 27871981)
- [bisphenol A co-treated with Diethylhexyl Phthalate co-treated with diethyl phthalate co-treated with diisononyl phthalate co-treated with di-n-octyl phthalate co-treated with Dibutyl Phthalate co-treated with butylbenzyl phthalate co-treated with the compound] results in increased expression of HSP90B1 mRNA (PMID 37364641)
- [bisphenol A co-treated with Diethylhexyl Phthalate co-treated with diethyl phthalate co-treated with diisononyl phthalate co-treated with di-n-octyl phthalate co-treated with Dibutyl Phthalate co-treated with butylbenzyl phthalate co-treated with the compound] results in increased expression of HSPA5 mRNA (PMID 37364641)
- [bisphenol A co-treated with Diethylhexyl Phthalate co-treated with diethyl phthalate co-treated with diisononyl phthalate co-treated with di-n-octyl phthalate co-treated with Dibutyl Phthalate co-treated with butylbenzyl phthalate co-treated with the compound] results in increased expression of HSPA5 protein (PMID 37364641)
- [diethyl phthalate co-treated with Dibutyl Phthalate co-treated with butylbenzyl phthalate co-treated with the compound co-treated with bis(2-propylheptyl)phthalate co-treated with bisphenol A co-treated with 3,5,6-trichloro-2-pyridinol co-treated with 3-phenoxybenzoic acid co-treated with Dichlorodiphenyl Dichloroethylene] affects the expression of HTR1A mRNA (PMID 32518293)
- [diethyl phthalate co-treated with Dibutyl Phthalate co-treated with butylbenzyl phthalate co-treated with the compound co-treated with bis(2-propylheptyl)phthalate co-treated with bisphenol A co-treated with 3,5,6-trichloro-2-pyridinol co-treated with 3-phenoxybenzoic acid co-treated with Dichlorodiphenyl Dichloroethylene] results in increased expression of HTR2A mRNA (PMID 32518293)
- [bisphenol A co-treated with Diethylhexyl Phthalate co-treated with Dibutyl Phthalate co-treated with butylbenzyl phthalate co-treated with diethyl phthalate co-treated with di-n-octyl phthalate co-treated with the compound co-treated with diisononyl phthalate] results in decreased expression of IL10 mRNA (PMID 35739755)
- [bisphenol A co-treated with Diethylhexyl Phthalate co-treated with Dibutyl Phthalate co-treated with butylbenzyl phthalate co-treated with diethyl phthalate co-treated with di-n-octyl phthalate co-treated with the compound co-treated with diisononyl phthalate] results in decreased expression of IL13 mRNA (PMID 35739755)
- [bisphenol A co-treated with Diethylhexyl Phthalate co-treated with Dibutyl Phthalate co-treated with butylbenzyl phthalate co-treated with diethyl phthalate co-treated with di-n-octyl phthalate co-treated with the compound co-treated with diisononyl phthalate] results in decreased expression of IL4 mRNA (PMID 35739755)
- the compound promotes the reaction [Fluorescein-5-isothiocyanate results in increased expression of IL4 protein] (PMID 27871981)
- Melatonin inhibits the reaction [the compound promotes the reaction [Fluorescein-5-isothiocyanate results in increased expression of IL4 protein]] (PMID 27871981)
- [bisphenol A co-treated with Diethylhexyl Phthalate co-treated with Dibutyl Phthalate co-treated with butylbenzyl phthalate co-treated with diethyl phthalate co-treated with di-n-octyl phthalate co-treated with the compound co-treated with diisononyl phthalate] results in increased expression of IL6 mRNA (PMID 35739755)

Compound: diisodecyl phthalate (MeSH C042080)
